threonine racemase
EC 5.1.1.6
Class: Isomerases > Racemases and epimerases > Acting on amino acids and derivatives
Systematic name: threonine racemase

## Reaction
  L-threonine = D-threonine

## Reactions in KEGG
  L-Threonine <=> D-Threonine (R01467)

## Substrates
  L-threonine

## Products
  D-threonine

## Pathways
  D-Amino acid metabolism (map00470)
  Metabolic pathways (map01100)

## Comment
  Inverts both chiral centres.

## History
  EC 5.1.1.6 created 1961, modified 1981

## References
  Amos H. A racemase for threonine in Escherichia coli. J Am Chem Soc 76:3858 (1954)
